Protein: PPP2R2B (protein phosphatase 2 regulatory subunit Bbeta)
Species: Homo sapiens
Database: PhosphoSitePlus regulatory sites
Protein type: Apoptosis; Mitochondrial; Motility/polarity/chemotaxis; Protein phosphatase, regulatory subunit
UniProt: Q00005-2

Modified sites with a known effect (3):
- S20 phosphorylation: RPPNTILsSSCHTEA | function: intracellular localization; phosphorylation | process: apoptosis, inhibited | note: induces phosphorylation of Drp1 and regulates mitochondrial fragmentation and OMM translocation of beta B2 | PMID 22583914
- S21 phosphorylation: PPNTILSsSCHTEAD | function: intracellular localization; phosphorylation | process: apoptosis, inhibited | note: induces phosphorylation of Drp1 and regulates mitochondrial fragmentation and OMM translocation of beta B2 | PMID 22583914
- S22 phosphorylation: PNTILSSsCHTEADI | function: intracellular localization; phosphorylation | process: apoptosis, inhibited | note: induces phosphorylation of Drp1 and regulates mitochondrial fragmentation and OMM translocation of beta B2 | PMID 22583914
